Automatic matches of the figure's words to Homo sapiens gene names (unchecked): ITGB3BP, SIRT1, AKR1C1

Caption: Mechanism by which NRIF3/DD1 and DIF-1 regulate apoptosis of breast cancer cells. The figure depicts a model that is consistent with our findings that DIF-1 is a transcriptional repressor that can bind DNA whose activity is reversed by NRIF3/DD1 and that preincubation with α-amanitin blocks DD1-mediated apoptosis of breast cancer cells. Our findings suggest that one or more proapoptotic genes bind to and are repressed by DIF-1 in breast cancer cells. Expression of NRIF3/DD1 binds DIF-1 and mediates a conformational change that reverses its ability to act as a repressor. We do not know whether the NRIF3/DIF-1 complex remains bound to the proapoptotic gene(s) or whether the binding of NRIF3/DD1 to DIF-1 results in a dissociation of DIF-1 from the proapoptotic gene. By either mechanism, reversal of repression of one or more proapoptotic genes leads to gene expression and the initiation of apoptosis.
Paper: Identification of a Novel Pathway That Selectively Modulates Apoptosis of Breast Cancer Cells. Alexander A. Tinnikov, et al. Cancer Res. ;69(4):1375-1382. PMC4264605, Figure 6
Pathway figure: Mechanism by which NRIF3/DD1 and DIF-1 regulate apoptosis of breast cancer cells
